Relations of Homo sapiens PKD2 in Comparative Toxicogenomics Database, through Pathway Commons
This database curates links between chemicals and genes. Its gene-to-gene pairs are inferred by rule, often only because both genes are linked to the same chemical, so the cited papers may not show a direct effect.

PKD2 changes the state of ALG2 [PMID 15001556, 18997320]; ALOX5 [PMID 7577949, 15001556]; ALPP [PMID 15001556, 16815919]; ANXA5 [PMID 11578147, 15001556, 16076491]; AOC1 [PMID 12072962, 15001556]; BID [PMID 15001556, 19284563]; CALM1 [PMID 15001556, 15381065, 15628869]; CAPN1 [PMID 15001556, 31398423]; CASR [PMID 15001556]; CDK5R1 [PMID 15001556, 18242949]; CP [PMID 15001556, 17242517]; F8 [PMID 11513607, 15001556]; GABBR1 [PMID 15001556, 15627515]; GABBR2 [PMID 15001556, 15627515]; GAST [PMID 9277405, 15001556]; IL1B [PMID 15001556, 21320518]; IL2 [PMID 15001556, 21320518]; ITGB1BP2 [PMID 15001556, 23184943]; ITIH1 [PMID 15001556, 16768462]; ITIH2 [PMID 15001556, 16768462]; MARCO [PMID 15001556, 18836211]; MGP [PMID 15001556, 18369157]; MMP2 [PMID 15001556, 22314268]; MMP9 [PMID 15001556, 22314268]; OCLN [PMID 11054866, 15001556].
PKD2 changes the state of PCDH19 [PMID 15001556, 18469813]; PRL [PMID 6197504, 15001556]; PRLR [PMID 6197504, 15001556]; PTK2 [PMID 10640419, 11054866, 15001556, 29803841]; RYR1 [PMID 15001556, 15381065, 15628869]; S100A13 [PMID 15001556, 16766622]; S100A2 [PMID 15001556, 17239974]; S100A8 [PMID 15001556, 17050004]; S100A9 [PMID 15001556, 17050004]; SOD1 [PMID 15001556]; SUGT1 [PMID 15001556, 23184943]; TJP1 [PMID 11054866, 15001556]; TNFAIP6 [PMID 15001556, 16768462]; TNNC1 [PMID 15001556, 18212018]; UMOD [PMID 15001556, 35263610]; WNT5A [PMID 15001556, 24658506].
PKD2 controls production of Ca ++ [PMID 15001556].
PKD2 is affected by (-)-epigallocatechin 3-gallate [PMID 22079256]; 2,3,7,8-tetrachlorodibenzodioxine [PMID 20106945, 21632981, 33387578]; 5-aza-2'-deoxycytidine [PMID 19194470]; CGP 52608 [PMID 28238834]; FR900359 [PMID 37730182]; N(alpha)-methyl-L-tryptophan [PMID 31054353]; Resveratrol [PMID 23557933]; Salinomycin [PMID 19682730]; acrolein [PMID 32699268, 32845096]; aflatoxin B1 [PMID 27818125, 30157460]; alpha-Zearalanol [PMID 27224899]; alpha-pinene [PMID 32699268]; amiloride [PMID 19193631]; aristolochic acid A [PMID 33212167]; benzo[a]pyrene [PMID 22228805, 22316170, 27901495]; butanal [PMID 26079696]; cobalt dichloride [PMID 19376846]; crocidolite asbestos [PMID 29523930]; cyclosporin A [PMID 25562108]; doxorubicin [PMID 29803840]; hydrogen chloride [PMID 19193631]; iron dichloride [PMID 35984750]; isepamicin [PMID 15001556]; leflunomide [PMID 28988120]; ozone [PMID 32699268, 32845096].
PKD2 is affected by paracetamol [PMID 26690555]; polychlorobiphenyl [PMID 21334430]; potassium chromate [PMID 22079256]; silicon dioxide [PMID 25351596]; sodium arsenite [PMID 34032870]; temozolomide [PMID 31758290]; tunicamycin [PMID 22378314]; urethane [PMID 28818685]; valproic acid [PMID 23179753]; volatile organic compound [PMID 32699268].
PKD2 is in a complex with RORA; TRPC1.